PyrR regulon
Mycobacterium smegmatis str. MC2 155, RegPrecise 3

Biological process: Pyrimidine metabolism
Effector: PyrR
Regulator family: RF00515
Regulog: PyrR - Mycobacteriaceae
Regulator type: RNA regulatory element
Size: 7 genes in 1 operons
Method: comparative genomics reconstruction; positions are relative to the first gene's start codon

Regulated operons:
- pyrR-pyrB-pyrC-MSMEG_3045-carA-carB-pyrF. Element: CGTCCTTTAACGACC... at -51 (score 27.1). Genes: pyrR (MSMEG_3042): Uracil phosphoribosyltransferase (EC 2.4.2.9) / Pyrimidine operon regulatory protein PyrR; pyrB (MSMEG_3043): Aspartate carbamoyltransferase (EC 2.1.3.2); pyrC (MSMEG_3044): Dihydroorotase (EC 3.5.2.3); MSMEG_3045: Integral membrane protein; carA (MSMEG_3046): Carbamoyl-phosphate synthase small chain (EC 6.3.5.5); carB (MSMEG_3047): Carbamoyl-phosphate synthase large chain (EC 6.3.5.5); pyrF (MSMEG_3048): Orotidine 5'-phosphate decarboxylase (EC 4.1.1.23).
